Pathway figure: Impact of redox imbalance on canonical pathway of miRNAs biogenesis
Paper: The Role of microRNAs in Metabolic Syndrome-Related Oxidative Stress. Adam Włodarski, et al. Int J Mol Sci. 2020 Sep;21(18):6902. PMC7555602, F3
Automatic matches of the figure's words to Homo sapiens gene names (unchecked): DROSHA, RAN, GSK3B

Caption: The impact of redox imbalance on canonical pathway of miRNAs biogenesis. For more detailed description see . Stimulatory interactions are indicated by arrows (except for the sharp black arrows) and inhibition by T-bars. Arrows which are crossed out denote the withdrawal of the stimulation. Red interactions and crosses mark the impact of oxidative stress. Processes/phenomena, elements concerning subsequent stages of produced miRNA, side product of miRNA biogenesis, proteins/compounds are highlighted in blue, yellow, grey and green, respectively. The figure was made using the PathVisio 3.3.0 free open-source software []. miRNA—microRNA, pri-miRNA—primary microRNA, pre-miRNA—premature microRNA, Ran-GTP—Ras-related nuclear protein-guanosine-5’-triphosphate, GSK3β—glycogen synthase kinase 3 beta, Drosha—Drosha class 2 Ribonuclease III, DICER—Dicer 1, Ribonuclease III, RISC—RNA-induced silencing complex, IRE1α—inositol-requiring enzyme 1 α.
